Antioxidative and Energy Metabolism-Improving Effects of Maca Polysaccharide on Cyclophosphamide-Induced Hepatotoxicity Mice via Metabolomic Analysis and Keap1-Nrf2 Pathway
Antioxidative and Energy Metabolism-Improving Effects of Maca Polysaccharide on Cyclophosphamide-Induced Hepatotoxicity Mice via Metabolomic Analysis and Keap1-Nrf2 Pathway. Wenting Fei, et al. Nutrients. 2022 Oct;14(20):4264. PMC9608999, F12

Comprehensive metabolic pathway analysis of potential biomarkers from metabolomics. Metabolites with red markers suggest a significant increase (NC group vs. CYP group) and further decrease in the MP+CYP group. Metabolites with blue markers suggest a decrease in the CYP group and increase in the MP+CYP group.
